Lipopolysaccharide biosynthesis in Syntrophotalea carbinolica (strain DSM 2380 / NBRC 103641 / GraBd1) (Pelobacter carbinolicus)

Class: Bacterial outer membrane biogenesis

Member: 2-dehydro-3-deoxyphosphooctonate aldolase, gene kdsA (Pcar_1944), UniProt Q3A372, EC 2.5.1.55
  D-arabinose 5-phosphate + phosphoenolpyruvate + H2O = 3-deoxy-alpha-D-manno-2-octulosonate-8-phosphate + phosphate [RHEA:14053]
  Location: Cytoplasm
  Evidence for the pathway: by sequence model
Member: 3-deoxy-manno-octulosonate cytidylyltransferase, gene kdsB (Pcar_1946), UniProt Q3A370, EC 2.7.7.38
  3-deoxy-alpha-D-manno-oct-2-ulosonate + CTP = CMP-3-deoxy-beta-D-manno-octulosonate + diphosphate [RHEA:23448]
  Location: Cytoplasm
  Function: Activates KDO (a required 8-carbon sugar) for incorporation into bacterial lipopolysaccharide in Gram-negative bacteria.
  Evidence for the pathway: by sequence model
